MNXR114590: S-adenosyl-L-methionine:3''-dehydro-3''-amino-gentamicin-A2 N-methyltransferase

Reaction: S-adenosyl-L-homocysteine + H(+) + Gentamicin A = S-adenosyl-L-methionine + 3''-Amino-3''-deoxygentamicin A2
Mass and charge balanced.
Compounds:
- S-adenosyl-L-homocysteine (MNXM1102167; chebi:57856), C14H20N6O5S, charge 0, SMILES NC1=NC=NC2=C1N=CN2[C@@H]1O[C@H](CSCC[C@H]([NH3+])C(=O)[O-])[C@@H](O)[C@H]1O
- H(+) (MNXM1; mnx:PROTON), H, charge 1, SMILES [H+]
- Gentamicin A (MNXM727139; keggC:C01917), C18H36N4O10, charge 0, SMILES CN[C@@H]1[C@@H](O)[C@@H](O[C@@H]2[C@@H](O)[C@H](O[C@H]3O[C@H](CO)[C@@H](O)[C@H](O)[C@H]3N)[C@@H](N)C[C@H]2N)OC[C@H]1O
- S-adenosyl-L-methionine (MNXM1363767; chebi:59789), C15H23N6O5S, charge 1, SMILES C[S+](CC[C@H]([NH3+])C(=O)[O-])C[C@H]1O[C@@H](N2C=NC3=C2N=CN=C3N)[C@H](O)[C@@H]1O
- 3''-Amino-3''-deoxygentamicin A2 (MNXM164180; chebi:190728), C17H34N4O10, charge 0, SMILES N[C@@H]1[C@@H](O)[C@@H](O[C@@H]2[C@@H](O)[C@H](O[C@H]3O[C@H](CO)[C@@H](O)[C@H](O)[C@H]3N)[C@@H](N)C[C@H]2N)OC[C@H]1O
EC numbers: 2.1.1.-

The same reaction in each source database:
- KEGG R11292 (S-adenosyl-L-methionine:3''-dehydro-3''-amino-gentamicin-A2 N-methyltransferase): S-Adenosyl-L-methionine + 3''-Amino-3''-deoxygentamicin A2 <=> S-Adenosyl-L-homocysteine + Gentamicin A
